S1pr5, sphingosine-1-phosphate receptor 5 (Macaca mulatta)

Lipid-related gene in the LIPID MAPS Proteome Database (LMP012675). Gene ID 60399. UniProt Q9JKM5.

Synonyms: Edg8; Edg-8;
Alternate names: sphingosine 1-phosphate receptor 5; S1P5; NRG-1; S1P receptor 5; S1P receptor Edg-8; sphingosine 1-phosphate receptor Edg-8; endothelial differentiation G-protein-coupled receptor 8; nerve growth factor-regulated G-protein-coupled receptor 1; endothelial differentiation, sphingolipid G-protein-coupled receptor, 8;
Map Location: 8q13
Summary: G protein-coupled receptor for the lysolipid phosphoric acid mediator sphingosine 1-phosphate [RGD, Feb 2006]
KEGG pathways: Neuroactive ligand-receptor interaction
Reactome pathways: Class A/1 (Rhodopsin-like receptors); G alpha (i) signalling events; GPCR downstream signaling; GPCR ligand binding; Lysosphingolipid and LPA receptors; Signal Transduction; Signaling by GPCR
GO function: G-protein coupled receptor activity (IDA); sphingosine-1-phosphate receptor activity (IEA)
GO process: regulation of neuron differentiation (IEP)
GO component: integral component of membrane (IDA); plasma membrane (IEA)
Domains: EDG-8 sphingosine 1-phosphate receptor; G protein-coupled receptor, rhodopsin-like; GPCR, rhodopsin-like, 7TM; Sphingosine 1-phosphate receptor